Network: KSHV vGPCR to GNB/G-ERK signaling pathway
KEGG network element N00157, Homo sapiens
Type: Pathogen

## Definition
vGPCR -> GNB/G

## Steps
Step 1: vGPCR activates GNB/G (GNB1, GNB2, GNB3, GNB4, GNB5, GNG2, GNG3, GNG4, GNG5, GNG7, GNG8, GNG10, GNG11, GNG12, GNG13, GNGT1, GNGT2).

## Perturbants
- K21667 (vGPCR)  vGPCR; KSHV G-protein coupled receptor

## Genes
- GNB1; G protein subunit beta 1 (GeneID 2782)
- GNB2; G protein subunit beta 2 (GeneID 2783)
- GNB3; G protein subunit beta 3 (GeneID 2784)
- GNB4; G protein subunit beta 4 (GeneID 59345)
- GNB5; G protein subunit beta 5 (GeneID 10681)
- GNG2; G protein subunit gamma 2 (GeneID 54331)
- GNG3; G protein subunit gamma 3 (GeneID 2785)
- GNG4; G protein subunit gamma 4 (GeneID 2786)
- GNG5; G protein subunit gamma 5 (GeneID 2787)
- GNG7; G protein subunit gamma 7 (GeneID 2788)
- GNG8; G protein subunit gamma 8 (GeneID 94235)
- GNG10; G protein subunit gamma 10 (GeneID 2790)
- GNG11; G protein subunit gamma 11 (GeneID 2791)
- GNG12; G protein subunit gamma 12 (GeneID 55970)
- GNG13; G protein subunit gamma 13 (GeneID 51764)
- GNGT1; G protein subunit gamma transducin 1 (GeneID 2792)
- GNGT2; G protein subunit gamma transducin 2 (GeneID 2793)

## Network maps
- Chemokine signaling (nt06533)
- CXCR signaling (cancer) (nt06224)
- Kaposi sarcoma-associated herpesvirus (KSHV) (nt06164)

## Pathways
- Kaposi sarcoma-associated herpesvirus infection (hsa05167)

## Diseases
- Kaposi sarcoma (H00041)

## References
- Mesri EA et al. Kaposi's sarcoma and its associated herpesvirus. Nat Rev Cancer 10:707-19 (2010) doi:10.1038/nrc2888
- Sodhi A et al. The Kaposi's sarcoma-associated herpes virus G protein-coupled receptor up-regulates vascular endothelial growth factor expression and secretion through mitogen-activated protein kinase and p38 pathways acting on hypoxia-inducible factor 1alpha. Cancer Res 60:4873-80 (2000)
- Abere B and Schulz TF. KSHV non-structural membrane proteins involved in the activation of intracellular signaling pathways and the pathogenesis of Kaposi's sarcoma. Curr Opin Virol 20:11-19 (2016) doi:10.1016/j.coviro.2016.07.008
- Sodhi A et al. Viral hijacking of G-protein-coupled-receptor signalling networks. Nat Rev Mol Cell Biol 5:998-1012 (2004) doi:10.1038/nrm1529
